Organism: Mus musculus
Source: PhosphoSitePlus regulatory sites

Modified sites with a known effect (2):
- S33 phosphorylation: HYTAVQNsKNAKDKN | function: protein processing | note: calpain-mediated cleavage | PMID 20200223
- S91 phosphorylation: ENLKKSLsCANLSTF | function: protein degradation | PMID 28566287

Protein: Cdk5r1 (cyclin dependent kinase 5, regulatory subunit 1)
Protein type: Protein kinase, regulatory subunit
UniProt: P61809
